# Globoside Fuc-Branched Forssman (d18:1(4E))

SwissLipids class SLM:000758263.
Synonyms: alpha-D-GalNAc-(1->3)-beta-D-GalNAc-(1->3)-(alpha-L-Fuc-(1->2)-beta-D-Gal-(1->3)-beta-D-GalNAc-(1->4))-alpha-D-Gal-(1->4)-beta-D-Gal-(1->4)-beta-D-Glc-(1<->1')-ceramide(d18:1(4E))
Parent class: Globoside Fuc-Branched Forssman
Formula: C73H125N4O42R
SMILES: [C@@H]1([C@H](O[C@@H](O[C@@H]2[C@H]([C@@H](O[C@H]3[C@H](O[C@@H](O[C@@H]4[C@H](O[C@@H](OC[C@@H]([C@@H](/C=C/CCCCCCCCCCCCC)O)NC(=O)*)[C@@H]([C@H]4O)O)CO)[C@@H]([C@H]3O)O)CO)O[C@@H]([C@@H]2O[C@@H]5O[C@@H]([C@H](O)[C@@H]([C@H]5NC(C)=O)O[C@H]6[C@@H]([C@H]([C@@H](O)[C@H](O6)CO)O)O[C@H]7[C@H]([C@@H]([C@@H]([C@@H](O7)C)O)O)O)CO)CO)O)[C@@H]([C@H]1O[C@@H]8[C@@H]([C@H]([C@@H](O)[C@H](O8)CO)O)NC(C)=O)NC(C)=O)CO)O
ChEBI: CHEBI:141194
Lipid structures in the class: 85